Ppp3cb-RyR2-mAkap complex
Rattus norvegicus, CORUM

RyR and CaN activities are important for the induction of cellular hypertrophy by beta-adrenergic receptor signaling. The results show a novel function of the mAKAP complex involving the integration of cAMP and Ca2+ signals that promote myocyte hypertrophy.

Functions: regulation of RNA biosynthetic process; regulation of transcription, DNA-templated; cation transmembrane transporter activity; cation transport; ion channel activity; calcium-mediated signaling; cAMP-mediated signaling; skeletal muscle tissue development
Disease: mAKAP complex is involved in adrenergic-induced cardiac hypertrophy.
Cell line: heart muscle
Purification: coimmunoprecipitation
Reference: PMID 16306226

Subunits (3):
- Akap6 (A-kinase anchoring protein 6): A-kinase anchor protein 6
- Ppp3cb (protein phosphatase 3 catalytic subunit beta): Serine/threonine-protein phosphatase 2B catalytic subunit beta isoform
- RATRYR2: Ryanodine receptor type II
